MNXR121491: camalexin synthase

Reaction: camalexin (MNXM10868) + CO2 (MNXM13) + hydrogen cyanide (MNXM727657) + 2 an oxidized flavin (MNXM729100) + 4 H2O (WATER) = 2-(L-cystein-S-yl)-2-(1H-indol-3-yl)-acetonitrile (MNXM11868) + 2 a reduced flavin (MNXM728238) + 2 O2 (MNXM735438)
Not balanced or not checked.
Compounds:
- camalexin (MNXM10868; chebi:22990), C11H8N2S, charge 0, SMILES C1=CC2=C(C=C1)C(C1=NC=CS1)=CN2
- CO2 (MNXM13; chebi:16526), CO2, charge 0, SMILES O=C=O
- hydrogen cyanide (MNXM727657; chebi:18407), CHN, charge 0, SMILES [H]C#N
- an oxidized flavin (MNXM729100; chebi:60531), C12H8N4O2*, charge -1, SMILES [*]N1C2=CC(C)=C(C)C=C2N=C2C(=O)[N-]C(=O)N=C21
- H2O (WATER; mnx:WATER), H2O, charge 0, SMILES [H]O[H]
- 2-(L-cystein-S-yl)-2-(1H-indol-3-yl)-acetonitrile (MNXM11868; chebi:79191), C13H13N3O2S, charge 0, SMILES N#CC(SC[C@H]([NH3+])C(=O)[O-])C1=CNC2=C1C=CC=C2
- a reduced flavin (MNXM728238; chebi:62787), C12H11N4O2*, charge 0, SMILES [*]N1C2=CC(C)=C(C)C=C2NC2=C1NC(=O)NC2=O
- O2 (MNXM735438; chebi:15379), O2, charge 0, SMILES O=O
EC numbers: 1.14.19.52 (camalexin synthase)

The same reaction in each source database:
- MetaCyc RXN-18199: 2-(cystein-S-yl)-2-(1H-indol-3-yl)-acetonitrile + 2 dioxygen + 2 a reduced [NADPH-hemoprotein reductase] => camalexin + hydrogen cyanide + CO2 + 4 H2O + 2 an oxidized [NADPH-hemoprotein reductase]
